Organism: Aspergillus fumigatus (strain CBS 144.89 / FGSC A1163 / CEA10) (Neosartorya fumigata)

Member: Elongation factor G, mitochondrial, gene mef1, UniProt B0Y604
  Location: Mitochondrion
  Function: Mitochondrial GTPase that catalyzes the GTP-dependent ribosomal translocation step during translation elongation. During this step, the ribosome changes from the pre-translocational (PRE) to the post-translocational (POST) state as the newly formed A-site-bound peptidyl-tRNA and P-site-bound deacylated tRNA move to the P and E sites, respectively. Catalyzes the coordinated movement of the two tRNA molecules, the mRNA and conformational changes in the ribosome.
  Evidence for the pathway: by sequence model

Pathway: polypeptide chain elongation (protein biosynthesis) in Aspergillus fumigatus (strain CBS 144.89 / FGSC A1163 / CEA10) (Neosartorya fumigata).
